Ethnobotanical Uses, Phytochemical Composition, Biosynthesis, and Pharmacological Activities of Carpesium abrotanoides L. (Asteraceae)
Ethnobotanical Uses, Phytochemical Composition, Biosynthesis, and Pharmacological Activities of Carpesium abrotanoides L. (Asteraceae). Sabrin R. M. Ibrahim, et al. Plants (Basel). 2022 Jun;11(12):1598. PMC9230109, SF2

Biosynthetic pathway of caroguaianolides A–E (17–21) [].
